Reaction: 3-oxo-lignoceroyl-ACPs + CO2 + CoA = O-(S-docosanoylpantetheine-4'-phosphoryl)-L-serine residue + malonyl-CoA + 2 H(+)
Mass and charge balanced.
Compounds:
- 3-oxo-lignoceroyl-ACPs (MNXM10100; seedM:cpd22079), C38H70N3O10PS*2, charge 0, SMILES [*][NH2+][C@@H](COP(=O)([O-])OCC(C)(C)[C@@H](O)C(=O)NCCC(=O)NCCSC(=O)CC(=O)CCCCCCCCCCCCCCCCCCCCC)C([*])=O
- CO2 (MNXM13; chebi:16526), CO2, charge 0, SMILES O=C=O
- CoA (MNXM727276; chebi:57287), C21H32N7O16P3S, charge -4, SMILES CC(C)(COP(=O)([O-])OP(=O)([O-])OC[C@H]1O[C@@H](N2C=NC3=C2N=CN=C3N)[C@H](O)[C@@H]1OP(=O)([O-])[O-])[C@@H](O)C(=O)NCCC(=O)NCCS
- O-(S-docosanoylpantetheine-4'-phosphoryl)-L-serine residue (MNXM10779; chebi:142238), C36H67N3O9PS*2, charge -1, SMILES [*]N[C@@H](COP(=O)([O-])OCC(C)(C)[C@@H](O)C(=O)NCCC(=O)NCCSC(=O)CCCCCCCCCCCCCCCCCCCCC)C([*])=O
- malonyl-CoA (MNXM1106093; chebi:57384), C24H33N7O19P3S, charge -5, SMILES CC(C)(COP(=O)([O-])OP(=O)([O-])OC[C@H]1O[C@@H](N2C=NC3=C2N=CN=C3N)[C@H](O)[C@@H]1OP(=O)([O-])[O-])[C@@H](O)C(=O)NCCC(=O)NCCSC(=O)CC(=O)[O-]
- H(+) (MNXM1; mnx:PROTON), H, charge 1, SMILES [H+]

The same reaction in each source database:
- ModelSEED: H+ + Malonyl-CoA + Behenoyl-ACPs = CoA + CO2 + 3-oxo-lignoceroyl-ACPs

Names: 3-oxo-lignoceroyl-[acyl-carrier protein] synthase; RXN1G-499.c
EC numbers: 2.3.1.-
Source identifiers: ModelSEED rxn26670
MetaNetX MNXR191791
